Mercuric Chloride
Capra, Comparative Toxicogenomics Database, MeSH D008627

Mercuric Chloride results in decreased activity of protein:
- AQP1 (PMID 22865611)
